EC 4.2.99.18: DNA-(apurinic or apyrimidinic site) lyase (BRENDA) (part 3 of 21)
Reaction: the C-O-P bond 3' to the apurinic or apyrimidinic site in DNA is broken by a beta-elimination reaction, leaving a 3'-terminal unsaturated sugar and a product with a terminal 5'-phosphate

Natural substrates and products (continued):
- APE1 stimulates DNA synthesis catalyzed by DNA polymerase beta, and a human Xray repair cross-complementing group 1 protein stimulates APE1 3'-5'-exonuclease activity on 3'-recessed DNA duplex; Mus musculus [Dyrkheeva 2008]
- APE1 utilizes a site located in its N-terminus for redox regulation of important transcription factors such as NF-kappaB, p53, c-Fos, and c-Jun; Homo sapiens [Zawahir 2009]
- APE1/Ref-1 also has a complex relationship to high-mobility group box 1, a protein secreted by immune cells in response to inflammatory stimuli. APE1/Ref-1 can both promote and suppress inflammatory signaling induced by high-mobility group box 1; Homo sapiens [Jeon 2008]
- APE1/Ref-1 plays a complex role in the activation of nuclear factor kappa B, a key transcription factor involved in inflammatory and immune signaling; Homo sapiens [Jeon 2008]
- APE1/Ref-1 plays a role in cardiovascular physiology and pathophysiology. APE1/Ref-1 suppresses myocardial ischemia-reperfusion injury and vascular inflammation, and promotes endothelium-dependent vascular relaxation; Homo sapiens [Jeon 2008]
- APE1/Ref-1 promotes the effect of angiotensin II on Ca2+-activated K+-channel in human endothelial cells via suppression of NADPH oxidase; Homo sapiens [Park 2008]
- APE1/Ref-1 reduces oxidative stress by regulating the level of reactive oxygen species in the cytoplasm; Homo sapiens [Park 2008]
- APEX1 is a protein involved both in the base excision repair pathways of DNA lesions and in the regulation of gene expression as a redox coactivator of different transcription factors, such as early growth response protein-1; Mus musculus [Tomasi 2009]
- APEs have 2 intrinsic activities in DNA repair. They act as an endonuclease in cleaving AP sites to generate 3' OH and 5' phosphodeoxyribose termini. They also act as a 3' phosphodiesterase/exonuclease to remove 3' blocking phosphodeoxyribose or its fragments generated during strand breaks, and by reactive oxygen species or DNA glycosylases that excise oxidized bases in the first step of base excision repair; Homo sapiens [Mantha 2008]
- Ape1 has the ability to incise at AP sites in DNA conformations formed during DNA replication, transcription, and class switch recombination, and that Ape1 can endonucleolytically destroy damaged RNA; Homo sapiens [Berquist 2008]
- Ape1 is a multifunctional enzyme of 318 amino acids with redox-dependent regulation of transcription factors, 3' to 5' exonuclease, 3' phosphodiesterase, RNaseH and class II type AP endonuclease activities; Homo sapiens [Berquist 2008]
- DNA with the recessed 3'-end (DNArec) is one of the preferential substrates for APE1 3'-5'-exonuclease activity; Mus musculus [Dyrkheeva 2008]
- Escherichia coli endonuclease III is a DNA glycosylase with a broad substrate specificity for oxidized or reduced pyrimidine bases. Endo III possesses two types of activities: N-glycosylase (hydrolysis of the N-glycosidic bond) and AP lyase (elimination of the 3'-phosphate of the AP-site); Escherichia coli [Kuznetsov 2015]
- In addition to its primary AP site incision function, APE1 exhibits 3'-5' exonuclease, 3'-phosphodiesterase and RNase H catalysis, and a 3'-phosphatase activity; Homo sapiens [Zawahir 2009]
- In addition to the exonuclease function, human APE1 is endowed with another enzymatic activity potentially relevant for the protection against oxidative damage; Homo sapiens [Castillo-Acosta 2009]
- In human cells, APE1 excises sugar fragments that block the 3'-ends thus facilitating DNA repair synthesis; Homo sapiens [Castillo-Acosta 2009]
- LMAP shares with APE1 the overall 3D structure and most of the catalytic groups in their active sites and can catalyze the removal of damaged nucleotides and phosphate groups from 3'-ends more efficiently than APE1; Leishmania major [Castillo-Acosta 2009]
- The BK-Ca current in APE1/Ref-1-overexpressing human umbilical vein endothelial cells is similarly inhibited by angiotensin II, except that inhibition of 43.06% is achieved using only 10 nM angiotensin II; Homo sapiens [Park 2008]
- The enzyme cleaves an AP site in DNA via Mg2+-dependent hydrolytic mechanism producing a 5'-deoxyribose phosphate and 3'-hydroxyl and, therefore, the interaction with AP sites via the Schiff base formation, which is characteristic of the beta-elimination mechanism, is not required for APE1 catalytic activity; Homo sapiens [Ilina 2018]
- When APE1 and DNA polymerase beta are both present, a ternary complex APE1-DNA polymerase beta-DNA is formed with the highest efficiency with DNA product of APE1 endonuclease activity and with DNA containing 5'-flap or mononucleotide-gapped DNA with 5'-p group; Mus musculus [Dyrkheeva 2008]
- a DNA base excision repair enzyme with a wide variety of functions, including AP endonuclease (cleaving an AP site 5' to a deoxyribose phosphate moiety), 3' exonuclease, 3' phosphodiesterase, 3' phosphatase, RNaseH, and 5' endonuclease activities; Homo sapiens [Mundle 2009]
- an increase of APE/Ref-1 mRNA levels in the caudal region of spinal cord strongly correlates with DNA damage after traumatic spinal cord injury; Rattus norvegicus [Dagci 2008]
- apurinic/apyrimidinic endonuclease 1 participates in the base excision repair of premutagenic apurinic/apyrimidinic (AP) sites; Mus musculus [Tomasi 2009]
- catalyses the initial step in apruinic/apyrimidinic site repair; Homo sapiens [Robson 1991]
- catalytic subunit of the HSV-1 DNA polymerase (Pol) (UL30) exhibits apurinic/apyrimidinic (AP) and 5'-deoxyribose phosphate lyase activities which are integral to base excision repair and lead to DNA cleavage on the 3'-side of abasic sites and 5'-deoxyribose-5-phosphate residues that remain after cleavage by 5'-AP endonuclease. DNA lyase activity residues in the Pol domain of UL30.; Human alphaherpesvirus 1 [Bogani 2008]
- corrects apurinic/apyrimidinic sites in the genome; Homo sapiens [Mguyen 2000]
- enzymatic repair of abasic sites, key intermediate step in base excision repair pathway; Escherichia coli B [Lindahl 2004]
- enzyme cleaves the AP sites in DNA and allows them to be repaired by other enzymes involved in base excision repair; Homo sapiens [Kim 2009]
- enzyme cleaves the DNA sugar phosphate backbone at the 5'-position in relation to the AP site, forming a nick with the hydroxyl group at the 3'-end and deoxyribose phosphate at the 5'-end; Mus musculus [Dyrkheeva 2008]
- enzyme has an essential base excision repair (BER) activity and a redox activity that regulates expression of a number of genes through reduction of their transcription factors, AP-1, NFkappaB, HIF-1alpha, CREB, p53 and others; Homo sapiens, Danio rerio [Georgiadis 2008]
- enzyme has implications on the role of BER in viral genome maintenance during lytic replication and reactivation from latency; Human alphaherpesvirus 1 [Bogani 2008]
- enzyme has the ability to reductively activate redoxsensitive transcription factors and negative gene regulation by extracellular calcium; Homo sapiens [Jeon 2008]
- enzyme plays a role in controlling CD40-mediated B-cell proliferation, increase in proliferation and decrease in apoptosis of primary mouse B-cells activated by CD40 cross-linking and transfected with functional APE/Ref-1 antisense oligonucleotide.; Mus musculus [Merluzzi 2008]
- enzyme plays an important role in repair of DNA damages; Bos taurus [Khurshid 2005]
- enzyme stimulates long patch base excision repair by cleaving the DNA and then facilitating the sequential binding and catalysis by DNA polymerase beta, DNA polymerase delta, FEN1 and DNA ligase I; Homo sapiens [Tom 2001]
- enzyme stimulates polymerase beta activity on the 5'-terminal oxidized abasic residue; Homo sapiens [Xu 1998]
- enzyme stimulates the DNA binding activity of the AP-1 family of transcription factors via a redox-dependent mechanism; Homo sapiens [Kim 2009]
- forced cytoplasmic overexpression of APE1 profoundly attenuates the upregulation of high-mobility group box 1-mediated reactive oxygen species generation, cytokine secretion, and cyclooxygenase-2 expression by primary monocytes and macrophage-like THP-1 cell lines; Homo sapiens [Yuk 2008]
- hNTH1 and Y-box-binding protein-1 may be part of the same DNA repair pathway in response to cisplatin and UV treatments; Homo sapiens [Guay 2008]
- hNTH1 binds directly to Y-box-binding protein-1 in the absence of nucleic acids, it binds to the auto-inhibitory n-terminal tail of NTH1; Homo sapiens [Guay 2008]
- high APE1 affinity to dsDNA; Mus musculus [Dyrkheeva 2008]
- high-mobility group box 1-induced activation of p38 and c-Jun N-terminal kinase is strongly abrogated by the overexpression of APE1; Homo sapiens [Yuk 2008]
- human Ape1 is a multifunctional protein with a major role in initiating repair of apurinic/apyrimidinic (AP) sites in DNA by catalyzing hydrolytic incision of the phosphodiester backbone immediately adjacent to the damage; Homo sapiens [Berquist 2008]
- human apurinic/apyrimidinic endonuclease 1 is a major constituent of the base excision repair (BER) pathway of AP sites of DNA lesions. APE1 specifically binds to abasic sites and cuts the 5'-phosphodiester bond with its endonuclease activity to produce a DNA primer with 3'-hydroxyl end, which is a required step in the BER repair pathway; Homo sapiens [Zhao 2008]
- human endonuclease III is a relevant target to potentiate cisplatin cytotoxicity in Y-box-binding protein-1 overexpressing tumor cells; Homo sapiens [Guay 2008]
- important role in repair of oxidative DNA damage; Bos taurus [Helland 1986]
- in vivo, APE1 is acetylated (AcAPE1) after binding to the AP sites in chromatin and that AcAPE1 is exclusively present on chromatin throughout the cell cycle. Positive charges of acetylable lysine residues in the N-terminal domain of APE1 are essential for chromatin association. Acetylation-mediated neutralization of the positive charges of the lysine residues in the N-terminal domain of APE1 induces a conformational change; this in turn enhances the AP endonuclease activity of APE1. In the absence of APE1 acetylation, cells accumulate AP sites in the genome and show higher sensitivity to DNA-damaging agents. Positive charges of acetylable Lys residues but not their acetylation are essential for the chromatin binding of APE1; Homo sapiens [Roychoudhury 2017]
- increase in phosphorylation of p53 after a decrease in Ape1 levels in sensory neuronal cultures; Rattus norvegicus [Jiang 2008]
- key enzyme in repair of oxidatively damaged DNA; Homo sapiens [Lebedeva 2002]
- major factor in the maintenance of the integrity of the human genome; Homo sapiens [Mundle 2009]
- major role in plant defence against oxidative DNA damage; Arabidopsis thaliana [Roldan-Arjona 2000]
- multifunctional enzyme involved in DNA repair and redox regulation of transcription factors; Homo sapiens [Grosch 1999]
- multifunctional protein involved in base excision DNA repair and in transcriptional regulation of gene expression, importance to genomic stability and cell survival; Homo sapiens [Jeon 2008]
- multifunctional protein involved in both the repair of oxidative and alkylating DNA damage and the regulation of gene expression; Rattus norvegicus [Dagci 2008]
- multifunctional protein involved in reduction-oxidation regulation. It functions as a redox factor that maintains transcription factors in an active reduced state; Homo sapiens [Yuk 2008]
- multifunctional protein possessing both DNA repair and transcriptional regulatory activities, has a pleiotropic role in controlling cellular response to oxidative stress. APE1 is the main apurinic/apyrimidinic endonuclease in eukaryotic cells, playing a central role in the DNA base excision repair pathway of all DNA lesions (uracil, alkylated and oxidized, and abasic sites), including single-strand breaks, and has also co-transcriptional activity by modulating genes expression directly regulated by either ubiquitous and tissue specific transcription factors. It controls the intracellular redox state by inhibiting the reactive oxygen species production; Homo sapiens [Tell 2008]
- ntg1 possesses N-glycosylase/AP lyase activity that allows recognition and repair of oxidative base damage (primarily of pyrimidines) as well as abasic sites; Saccharomyces cerevisiae [Agger 2008]
- ntg2 possesses N-glycosylase/AP lyase activity that allows recognition and repair of oxidative base damage (primarily of pyrimidines) as well as abasic sites; Saccharomyces cerevisiae [Agger 2008]
- overexpressing wild-type Ape1 attentuates all the toxic effects of cisplatin in cells containing normal endogenous levels of Ape1 and in cells with reduced Ape1 levels after Ape1siRNA treatment; Rattus norvegicus [Jiang 2008]
- overexpression of AP endonuclease protects Leishmania major cells against methotrexate induced DNA fragmentation and hydrogen peroxide, key enzyme in mediating repair of abasic sites in these pathogens; Leishmania major [Gallego 2005]
- overexpression of APE1/Ref-1 suppressed angiotensin II induced production of superoxide and hydrogen peroxide; Homo sapiens [Park 2008]
- poly(ADP-ribose) polymerase-1 and apurinic/apyrimidinic endonuclease can interact with the same base excision repair intermediate. Competition between theses two proteins may influence their respective base excision repair related functions; Mus musculus [Cistulli 2004]
- reducing expression of Ape1 in neuronal cultures using small interfering RNA enhances cisplatin-induced cell killing, apoptosis, ROS generation and cisplatin-induced reduction in iCGRP release; Rattus norvegicus [Jiang 2008]
- regulation of APEX1 expression by S-adenosylmethionine, which may be one of the mechanisms of hepatocellular carconom formation; Mus musculus [Tomasi 2009]
- role in eliminating damaged mitochondrial genomes from the gene pool; Mus musculus [Tomkinson 1988]
- small interfering RNA knockdown of endogenous APE1 impairs high-mobility group box 1-mediated cytokine expression and MAPK activation in THP-1 cells. High-mobility group box 1-stimulation induces the translocation of APE1 to the nucleus of the cell; Homo sapiens [Yuk 2008]
- the DNA-binding ability of NF-kappaB in the Ape1/Ref-1 expressing cells is significantly increased; Homo sapiens [Kim 2009]
- the enzyme enhances methylpurine-DNA glycosylase-catalyzed excision, complex formation of methylpurine-DNA glycosylase eith proliferating cell nuclear antigen can accomodate binding of APE1; Homo sapiens [Xia 2005]
- the enzyme has two distinct roles in the repair of oxidative DNA damage and in gene regulation. Absolute requirement of the enzyme for cell survival, presumably to protect against spontaneous oxidative DNA damage; Mus musculus [Izumi 2005]
- the function of APE is considered as the rate-limiting step in DNA base excision repair. AP endonuclease suppresses DNA mismatch repair activity leading to microsatellite instability; Homo sapiens [Chang 2005]
- the key function is to produce a 3' OH terminus that serves as a primer for repair synthesis.; Homo sapiens [Mantha 2008]
- the mechanism of catalysis of the APE1 endonuclease reaction includes nucleophilic attack by a hydroxide ion on the phosphorous atom at the 5'-side from AP site. The hydroxide ion is formed from a water molecule activated by the Asp210 residue. The transition complex is stabilized via formation of hydrogen bonds with the Asn174, Asn212, and His309/Asp283 residues. Glu96 participates in binding of one Mg2+, which coordinates the leaving O3'-group, and Asp210 and His309 coordinate a second metal ion participating in formation of a hydroxide ion from a water molecule. A transition state with the phosphorous atom is formed because of the nucleophilic attack, the destabilized P-O3' bond is cleaved, and, as a result, inversion of the phosphate configuration occurs (SN2-mechanism). Slow dissociation of the APE1-DNA complex (product) prevents accumulation of single-strand breaks in DNA. The reaction rate of this step increases with increase in Mg2+ concentration and, as a result, the catalysis itself likely becomes the limiting step. Mechanism of the P-O3' bond cleavage at the 5'-side of an AP site catalyzed by human APE1 derived from the structure of the APE1-DNA complex produced by X-ray at higher resolution, overview; Homo sapiens [Dyrkheeva 2016]
- the nucleotide incision repair (NIR) recruiting Saccharomyces cerevisiae Apn1 proceeds via multistep rearrangements of the complex of Apn1 with a DHU-containing DNA substrate and results in the incised product of the reaction; Saccharomyces cerevisiae, Saccharomyces cerevisiae ATCC 204508 / S288c [Dyakonova 2018]
- ubiquitously expressed protein that functions as both an endonuclease in the repair of oxidatively damaged DNA and an aid in the binding of redox-sensitive transcription factors; Homo sapiens [Park 2008]
- AP DNA -> fragments of DNA (AP sites); Human alphaherpesvirus 1 [Bogani 2008]
- AP-DNA -> fragments of DNA; Escherichia coli, Escherichia coli BW565DE3 [Garcin 2008]
- AP-DNA -> fragments of DNA (Base excision repair pathway, enzyme cleaves the 5'-phosphodiester bond, generating 3'-OH and 5'-dRP termini); Homo sapiens [Tell 2008]
- DNA -> fragments of DNA; Escherichia coli, Tequatrovirus T4, Micrococcus luteus, Bacillus subtilis, Mammalia, Rattus norvegicus, Saccharomyces cerevisiae, Saccharomyces cerevisiae D273-10B/A1, Daucus carota, Phaseolus coccineus, Mus musculus, Desulfotomaculum nigrificans, Hordeum vulgare, Geobacillus stearothermophilus, Homo sapiens, Drosophila melanogaster, Chlamydomonas reinhardtii, Bos taurus, Streptococcus mutans, Streptococcus mutans UA159, Arabidopsis thaliana, Danio rerio, Bacillus subtilis PS832 [Nakabeppu 1981, Bailly 1989a, Kim 1988, Grafstrom 1982a, Whisstock 2000, Hatahet 1994, Thibodeau 1980a, Thibodeau 1980b, Ivanov 1988, Verly 1981, Brictreux-Gregoire 1983, Foury 1982, Talpaert-Borle 1982, Sako 1981, Thibodeau 1977, Tomkinson 1988, Takeshita 1982, Sako 1984, Bailly 1987, Manoharan 1988, Bailly 1989b, Gossard 1978, Sachulova 1978, Nes 1980a, Bibor 1978]

References:
[Nakabeppu 1981] Nakabeppu, Y.; Sekiguchi, M. Physical association of pyrimidine dimer DNA glycosylase and apurinic/apyrimidinic DNA endonuclease essential for repair of ultraviolet-damaged DNA (1981), Proc. Natl. Acad. Sci. USA, 78, 2742-2746.
[Bailly 1989a] Bailly, V.; Sente, B.; Verly, W.G. Bacteriophage-T4 and Micrococcus luteus UV endonucleases are not endonucleases but beta-elimination and sometimes betadelta-elimination catalysts (1989), Biochem. J., 259, 751-759.
[Kim 1988] Kim, J.; Linn, S. The mechanism of action of E. coli endonuclease III and T4 UV endonuclease (endonuclease V) at AP sites (1988), Nucleic Acids Res., 16, 1135-1141.
[Grafstrom 1982a] Grafstrom, R.H.; Park, L.; Grossman, L. Enzymatic repair of pyrimidine dimer-containing DNA. A 5' dimer DNA glycosylase: 3'-apyrimidinic endonuclease mechanism from Micrococcus luteus (1982), J. Biol. Chem., 257, 13465-13474.
[Whisstock 2000] Whisstock, J.C.; Romero, S.; Gurung, R.; Nandurkar, H.; Ooms, L.M.; Bottomley, S.P.; Mitchell, C.A. The inositol polyphosphate 5-phosphatases and the apurinic/apyrimidinic base excision repair endonucleases share a common mechanism for catalysis (2000), J. Biol. Chem., 275, 37055-37061.
[Hatahet 1994] Hatahet, Z.; Kow, Y.W.; Purmal, A.A.; Cunningham, R.P.; Wallace, S.S. New substrates for old enzymes. 5-Hydroxy-2'-deoxycytidine and 5-hydroxy-2'-deoxyuridine are substrates for Escherichia coli endonuclease III and formamidopyrimidine DNA N-glycosylase, while 5-hydroxy-2'-deoxyuridine is a substrate for uracil DNA N-glycosylase (1994), J. Biol. Chem., 269, 18814-18820.
[Thibodeau 1980a] Thibodeau, L.; Bricteux, S.; Verly, W.G. Purification and properties of the major apurinic/apyrimidinic endodeoxyribonuclease of rat-liver chromatin (1980), Eur. J. Biochem., 110, 379-385.
[Thibodeau 1980b] Thibodeau, L.; Verly, W.G. Cellular localization of the apurinic/apyrimidinic endodeoxyribonucleases in rat liver (1980), Eur. J. Biochem., 107, 555-563.
[Ivanov 1988] Ivanov, V.A.; Tretyak, T.M.; Afonin, Y.N. Excision of apurinic and/or apyrimidinic sites from DNA by nucleolytical enzymes from rat brain (1988), Eur. J. Biochem., 172, 155-159.
[Verly 1981] Verly, W.G.; Colson, P.; Zocchi, G.; Goffin, C.; Liuzzi, M.; Buchsenschmidt, G.; Muller, M. Localization of the phosphoester bond hydrolyzed by the major apurinic/apyrmidinic endodeoxyribonuclease from rat-liver chromatin (1981), Eur. J. Biochem., 118, 195-201.
[Brictreux-Gregoire 1983] Brictreux-Gregoire, S.; Habraken, Y.; Verly, W.G. The apurinic/apyrimidinic endodeoxyribonuclease of rat-liver chromatin (1983), Eur. J. Biochem., 129, 509-517.
[Foury 1982] Foury, F. Endonucleases in yeast mitochondria: apurinic and manganese-stimulated deoxyribonuclease activities in the inner mitochondrial membrane of Saccharomyces cerevisiae. (1982), Eur. J. Biochem., 124, 253-259.
[Talpaert-Borle 1982] Talpaert-Borle, M.; Liuzzi, M. Base-excision repair in carrot cells. Partial purification and characterization of uracil-DNA glycosylase and apurinic/apyrimidinic endodeoxyribonuclease (1982), Eur. J. Biochem., 124, 435-440.
[Sako 1981] Sako, Y.; Uchida, A.; Kadota, H. Apurinic/apyrimidinic endodeoxyribonuclease level during the life cycle of Bacillus subtilis (1981), Agric. Biol. Chem., 45, 337-339.
[Thibodeau 1977] Thibodeau, L.; Verly, W.G. Purification and properties of a plant endonuclease specific for apurinic sites (1977), J. Biol. Chem., 252, 3304-3309.
[Tomkinson 1988] Tomkinson, A.E.; Bonk, R.T.; Linn, S. Mitochondrial endonuclease activities specific for apurinic/apyrimidinic sites in DNA from mouse cells (1988), J. Biol. Chem., 263, 12532-12537.
[Takeshita 1982] Takeshita, M.; Chang, C.N.; Johnson, F.; Will, S.; Grollman, A.P. Oligodeoxynucleotides containing synthetic abasic sites. Model substrates for DNA polymerases and apurinic/apyrimidinic endonucleases (1982), J. Biol. Chem., 262, 10171-10179.
[Sako 1984] Sako, Y.; Uchida, A.; Kadota, H. Isolation and characterization of an apurinic endodeoxyribonuclease from the anaerobic thermophile Desulfotomaculum nigrificans (1984), J. Gen. Microbiol., 130, 1525-1534.
[Bailly 1987] Bailly, V.; Verly, W.G. Escherichia coli endonuclease III is not an endonuclease but a beta-elimination catalyst (1987), Biochem. J., 242, 565-572.
[Manoharan 1988] Manoharan, M.; Mazumder, A.; Ranson, S.C.; Gerlt, J.A.; Bolton, P.H. Mechanism of UV endonuclease V cleavage of abasic sites in DNA determined by 13C labeling (1988), J. Am. Chem. Soc., 110, 2690-2691.
[Bailly 1989b] Bailly, V.; Verly, W.G. AP endonuleases an AP lyases (1989), Nucleic Acids Res., 17, 3617-3618.
[Gossard 1978] Gossard, F.; Verly, W.G. Properties of the main endonucleases specific for apurinic sites of Escherichia coli (endonuclease VI) (1978), Eur. J. Biochem., 82, 321-332.
[Sachulova 1978] Sachulova, J.; Satava, J.; Veleminsky, J. A barley endonuclease specific for apurinic DNA. Isolation and partial characterization (1978), Eur. J. Biochem., 87, 215-220.
[Nes 1980a] Nes, I.F. Purification and properties of a mouse-cell DNA-repair endonuclease which recognizes lesions in DNA induced byy ultraviolet light, depurination, gamma-rays and OsO4 treatment (1980), Eur. J. Biochem., 112, 161-168.
[Bibor 1978] Bibor, V.; Verly, W.G. Purification and properties of endonuclease specific for apurinic sites of Bacillus stearothermophilus (1978), J. Biol. Chem., 253, 850-855.
[Robson 1991] Robson, C.N.; Hickson, I.D. Isolation of cDNA clones encoding a human apurinic/apyrimidinic endonuclease that corrects DNA repair and mutagenesis defects in E. coli xth (exonuclease III) mutants (1991), Nucleic Acids Res., 19, 5519-5523.
[Helland 1986] Helland, D.E.; Doetsch, P.W.; Haseltine, W.A. Substrate specificity of a mammalian DNA repair endonuclease that recognizes oxidative base damage (1986), Mol. Cell. Biol., 6, 1983-1990.
[Grosch 1999] Grosch, S.; Kaina, B. Transcriptional activation of apurinic/apyrimidinic endonuclease (Ape, Ref-1) by oxidative stress requires CREB (1999), Biochem. Biophys. Res. Commun., 261, 859-863.
[Lebedeva 2002] Lebedeva, N.A.; Khodyreva, S.N.; Favre, A.; Lavrik, O.I. AP endonuclease 1 has no biologically significant 3'->5'-exonuclease activity (2002), Biochem. Biophys. Res. Commun., 300, 182-187.
[Mguyen 2000] Mguyen, L.H.; Barsky, D.; Erzberger, J.P.; Wilson, D.M., 3rd Mapping the protein-DNA interface and the metal-binding site of the major human apurinic/apyrimidinic endonuclease (2000), J. Mol. Biol., 298, 447-459.
[Roldan-Arjona 2000] Roldan-Arjona, T.; Garcia-Ortiz, M.V.; Ruiz-Rubio, M.; Ariza, R.R. cDNA cloning, expression and functional characterization of an Arabidopsis thaliana homologue of the Escherichia coli DNA repair enzyme endonuclease III (2000), Plant Mol. Biol., 44, 43-52.
[Tom 2001] Tom, S.; Ranalli, T.A.; Podust, V.N.; Bambara, R.A. Regulatory roles of p21 and apurinic/apyrimidinic endonuclease 1 in base excision repair (2001), J. Biol. Chem., 276, 48781-48789.
[Xu 1998] Xu, Y.j.; Kim, E.Y.; Demple, B. Excision of C-4'-oxidized deoxyribose lesions from double-stranded DNA by human apurinic/apyrimidinic endonuclease (Ape1 protein) and DNA polymerase b (1998), J. Biol. Chem., 273, 28837-28844.
[Khurshid 2005] Khurshid, R.; Salim, A.; Abbasi, A. Three-dimensional structure prediction of bovine AP lyase, BAP1: prediction of interaction with DNA and alterations as a result of Arg176-->Ala, Asp282-->Ala, and His308-->Asn mutations (2005), Biochem. Biophys. Res. Commun., 326, 711-717.
[Lindahl 2004] Lindahl, T.; Verly, W.G.; Paquette, Y. Inroads into base excision repair I. The discovery of apurinic/apyrimidinic (AP) endonuclease. "An endonuclease for depurinated DNA in Escherichia coli B," Canadian Journal of Biochemistry, 1972 (2004), DNA Repair, 3, 1522-1530.
[Cistulli 2004] Cistulli, C.; Lavrik, O.I.; Prasad, R.; Hou, E.; Wilson, S.H. AP endonuclease and poly(ADP-ribose) polymerase-1 interact with the same base excision repair intermediate (2004), DNA Repair, 3, 581-591.
[Xia 2005] Xia, L.; Zheng, L.; Lee, H.W.; Bates, S.E.; Federico, L.; Shen, B.; O'Connor, T.R. Human 3-methyladenine-DNA glycosylase: effect of sequence context on excision, association with PCNA, and stimulation by AP endonuclease (2005), J. Mol. Biol., 346, 1259-1274.
[Gallego 2005] Gallego, C.; Estevez, A.M.; Farez, E.; Ruiz-Perez, L.M.; Gonzalez-Pacanowska, D. Overexpression of AP endonuclease protects Leishmania major cells against methotrexate induced DNA fragmentation and hydrogen peroxide (2005), Mol. Biochem. Parasitol., 141, 191-197.
[Chang 2005] Chang, I.Y.; Kim, S.H.; Cho, H.J.; Lee do, Y.; Kim, M.H.; Chung, M.H.; You, H.J. Human AP endonuclease suppresses DNA mismatch repair activity leading to microsatellite instability (2005), Nucleic Acids Res., 33, 5073-5081.
[Izumi 2005] Izumi, T.; Brown, D.B.; Naidu, C.V.; Bhakat, K.K.; Macinnes, M.A.; Saito, H.; Chen, D.J.; Mitra, S. Two essential but distinct functions of the mammalian abasic endonuclease (2005), Proc. Natl. Acad. Sci. USA, 102, 5739-5743.
[Jeon 2008] Jeon, B.H.; Irani, K. APE1/Ref-1: Versatility in Progress (2008), Antioxid. Redox Signal., 11, 571-573.
[Yuk 2008] Yuk, J.M.; Yang, C.S.; Shin, D.M.; Kim, K.K.; Lee, S.K.; Song, Y.J.; Lee, H.M.; Cho, C.H.; Jeon, B.H.; Jo, E.K. A Dual Regulatory Role of Apurinic/apyrimidinic Endonuclease 1/Redox Factor-1 in HMGB1-induced Inflammatory Responses (2008), Antioxid. Redox Signal., 11, 575-587.
[Tell 2008] Tell, G.; Quadrifoglio, F.; Tiribelli, C.; Kelley, M.R. The Many Functions of APE1/Ref-1: Not Only a DNA Repair Enzyme (2008), Antioxid. Redox Signal., 11, 601-619.
[Park 2008] Park, W.S.; Ko, E.A.; Jung, I.D.; Son, Y.K.; Kim, H.K.; Kim, N.; Park, S.Y.; Hong, K.W.; Park, Y.M.; Choi, T.H.; Han, J. APE1/Ref-1 promotes the effect of angiotensin II on Ca2+-activated K+ channel in human endothelial cells via suppression of NADPH oxidase (2008), Arch. Pharm. Res., 31, 1291-1301.
[Mundle 2009] Mundle, S.T.; Delaney, J.C.; Essigmann, J.M.; Strauss, P.R. Enzymatic mechanism of human apurinic/apyrimidinic endonuclease against a THF AP site model substrate (2009), Biochemistry, 48, 19-26.
[Dyrkheeva 2008] Dyrkheeva, N.S.; Khodyreva, S.N.; Lavrik, O.I. Interaction of APE1 and other repair proteins with DNA duplexes imitating intermediates of DNA repair and replication (2008), Biochemistry (Moscow), 73, 261-272.
[Jiang 2008] Jiang, Y.; Guo, C.; Vasko, M.R.; Kelley, M.R. Implications of apurinic/apyrimidinic endonuclease in reactive oxygen signaling response after cisplatin treatment of dorsal root ganglion neurons (2008), Cancer Res., 68, 6425-6434.
[Guay 2008] Guay, D.; Garand, C.; Reddy, S.; Schmutte, C.; Lebel, M. The human endonuclease III enzyme is a relevant target to potentiate cisplatin cytotoxicity in Y-box-binding protein-1 overexpressing tumor cells (2008), Cancer Sci., 99, 762-769.
[Tomasi 2009] Tomasi, M.L.; Iglesias-Ara, A.; Yang, H.; Ramani, K.; Feo, F.; Pascale, M.R.; Luz Martinez-Chantar, M.; Mato, J.M.; Lu, S.C. S-adenosylmethionine regulates apurinic/apyrimidinic endonuclease 1 stability: implication in hepatocarcinogenesis (2009), Gastroenterology, 136, 1025-1036.
[Agger 2008] Agger, S.A.; Lopez-Gallego, F.; Hoye, T.R.; Schmidt-Dannert, C. Identification of sesquiterpene synthases from Nostoc punctiforme PCC 73102 and Nostoc sp. strain PCC 7120 (2008), J. Bacteriol., 190, 6084-6096.
[Zhao 2008] Zhao, J.; Gao, F.; Zhang, Y.; Wei, K.; Liu, Y.; Deng, X. Bcl2 inhibits abasic site repair by down-regulating APE1 endonuclease activity (2008), J. Biol. Chem., 283, 9925-9932.
[Zawahir 2009] Zawahir, Z.; Dayam, R.; Deng, J.; Pereira, C.; Neamati, N. Pharmacophore guided discovery of small-molecule human apurinic/apyrimidinic endonuclease 1 inhibitors (2009), J. Med. Chem., 52, 20-32.
[Berquist 2008] Berquist, B.R.; McNeill, D.R.; Wilson, D.M. Characterization of abasic endonuclease activity of human Ape1 on alternative substrates, as well as effects of ATP and sequence context on AP site incision (2008), J. Mol. Biol., 379, 17-27.
[Mantha 2008] Mantha, A.K.; Oezguen, N.; Bhakat, K.K.; Izumi, T.; Braun, W.; Mitra, S. Unusual role of a cysteine residue in substrate binding and activity of human AP-endonuclease 1 (2008), J. Mol. Biol., 379, 28-37.
[Kim 2009] Kim, M.H.; Kim, H.B.; Acharya, S.; Sohn, H.M.; Jun, J.Y.; Chang, I.Y.; You, H.J. Ape1/Ref-1 induces GDNF responsiveness by upregulating GFRalpha1 expression (2009), Mol. Cell. Biol., 29, 2264-2277.
[Merluzzi 2008] Merluzzi, S.; Gri, G.; Gattei, V.; Pagano, M.; Pucillo, C. APE/Ref-1 makes fine-tuning of CD40-induced B cell proliferation (2008), Mol. Immunol., 45, 3731-3739.
[Georgiadis 2008] Georgiadis, M.M.; Luo, M.; Gaur, R.K.; Delaplane, S.; Li, X.; Kelley, M.R. Evolution of the redox function in mammalian apurinic/apyrimidinic endonuclease (2008), Mutat. Res., 643, 54-63.
[Garcin 2008] Garcin, E.D.; Hosfield, D.J.; Desai, S.A.; Haas, B.J.; Bjoeras, M.; Cunningham, R.P.; Tainer, J.A. DNA apurinic-apyrimidinic site binding and excision by endonuclease IV (2008), Nat. Struct. Mol. Biol., 15, 515-522.
[Castillo-Acosta 2009] Castillo-Acosta, V.M.; Ruiz-Perez, L.M.; Yang, W.; Gonzalez-Pacanowska, D.; Vidal, A.E. Identification of a residue critical for the excision of 3-blocking ends in apurinic/apyrimidinic endonucleases of the Xth family (2009), Nucleic Acids Res., 37, 1829-1842.
[Dagci 2008] Dagci, T.; Armagan, G.; Konyalioglu, S.; Yalcin, A. Alterations in the expression of the apurinic/apyrimidinic endonuclease-1/redox factor-1 (APE/Ref-1) and DNA damage in the caudal region of acute and chronic spinal cord injured rats treated by embryonic neural stem cells (2008), Physiol. Res., 58, 427-434.
[Bogani 2008] Bogani, F.; Boehmer, P.E. The replicative DNA polymerase of herpes simplex virus 1 exhibits apurinic/apyrimidinic and 5-deoxyribose phosphate lyase activities (2008), Proc. Natl. Acad. Sci. USA, 105, 11709-11714.
[Dyrkheeva 2016] Dyrkheeva, N.S.; Lebedeva, N.A.; Lavrik, O.I. AP endonuclease 1 as a key enzyme in repair of apurinic/apyrimidinic sites (2016), Biochemistry (Moscow), 81, 951-967 .
[Ilina 2018] Ilina, E.S.; Khodyreva, S.N.; Lavrik, O.I. Unusual interaction of human apurinic/apyrimidinic endonuclease 1 (APE1) with abasic sites via the Schiff-base-dependent mechanism (2018), Biochimie, 150, 88-99 .
[Dyakonova 2018] Dyakonova, E.S.; Koval, V.V.; Lomzov, A.A.; Ishchenko, A.A.; Fedorova, O.S. Apurinic/apyrimidinic endonuclease Apn1 from Saccharomyces cerevisiae is recruited to the nucleotide incision repair pathway Kinetic and structural features (2018), Biochimie, 152, 53-62 .
[Kuznetsov 2015] Kuznetsov, N.A.; Kladova, O.A.; Kuznetsova, A.A.; Ishchenko, A.A.; Saparbaev, M.K.; Zharkov, D.O.; Fedorova, O.S. Conformational dynamics of DNA repair by Escherichia coli endonuclease III (2015), J. Biol. Chem., 290, 14338-14349 .
[Roychoudhury 2017] Roychoudhury, S.; Nath, S.; Song, H.; Hegde, M.L.; Bellot, L.J.; Mantha, A.K.; Sengupta, S.; Ray, S.; Natarajan, A.; Bhakat, K.K. Human apurinic/apyrimidinic endonuclease (APE1) is acetylated at DNA damage sites in chromatin, and acetylation modulates its DNA repair activity (2017), Mol. Cell. Biol., 37, e00401-16 .